Butanoylphosphate (cpd01662) in ModelSEED biochemistry

formula C4H7O5P, charge -2, mass 167.0; SMILES CCCC(=O)OP(=O)([O-])[O-]; InChIKey JSHMCUNOMIZJDJ-UHFFFAOYSA-L

Synonyms: (butanoyloxy)phosphonate; Butanoyl phosphate; butanoyl phosphate; butanoyl phosphate dianion; butyryl phosphate; butyryl-P; phosphobutyrate

KEGG C02527; MetaCyc BUTYRYL-P; ChEBI 58079; BiGG butpi

Formed in:
- Phosphate + Butyryl-CoA <=> CoA + Butanoylphosphate (rxn00871, EC 2.3.1.19)
- ATP + Butyrate <=> ADP + Butanoylphosphate (rxn01236, EC 2.7.2.7)